Synergy between RasGRP and SOS in TCR signaling
Regulation of Ras Exchange Factors and Cellular Localization of Ras Activation by Lipid Messengers in T Cells. Jesse E. Jun, et al. Front Immunol. 2013;4:239. PMC3762125, F5

Model of synergy between RasGRP and SOS in TCR signaling. TCR stimulation is connected to activation of RasGRP via tyrosine phosphorylation of the adapter molecule LAT and activation of PLCγ1, that metabolizes PIP2 into IP3 and DAG to trigger two second messenger pathways; Ca2+ and DAG. Activated RasGRP can enhance the full activation of SOS by providing Ras·GTP, allosterically activating SOS. In principle, the TCR-LAT-PLCγ1 pathway can also indirectly facilitate SOS activation via DAG; DGK metabolizes DAG and converts it to PA, which is a possible target for the HF and/or PH domains in SOS.

Candidate Homo sapiens genes, from OCR of the figure and alias matching: PLCG1, LAT, GRB2, GRP
